# DPDPE
Type: peptide

Targets:
- δ receptor [Oprd1] (agonist, full agonist; pKi 7.9; mouse; PMID 8114680)
- δ receptor [OPRD1] (agonist, full agonist, selective; pKi 8.8; human; PMID 9686407, 6310598)
- OATP1C1 [SLCO1C1] (inhibitor, inhibition, non-selective; human)